Triamcinolone Drug Metabolism Action Pathway (SMP0143066, PW144734)

Organism: Homo sapiens
Category: Drug Action

Compounds and other labels in the diagram:
Triamcinolone